A compound

## Properties
- Formula: C10H14N2O
- Exact mass: 178.1106
- Mol weight: 178.23

## Reactions
- this compound + H2O + 2 Ferricytochrome c <=> 4-Oxo-1-(3-pyridyl)-1-butanone + Methylamine + 2 Ferrocytochrome c + 2 H+ (R10103, EC 1.4.2.3)
- N-Methylmyosmine + H2O <=> this compound (R11176)
- Nicotine + 2 Ferricytochrome c + H2O <=> this compound + 2 Ferrocytochrome c + 2 H+ (R11177)
- this compound + H2O <=> 3-Succinoylpyridine + Methylamine (R11178)

## Pathways
- Nicotinate and nicotinamide metabolism (map00760)
- Metabolic pathways (map01100)
- Microbial metabolism in diverse environments (map01120)

## Modules
- Nicotine degradation, pyrrolidine pathway, nicotine => succinate semialdehyde (M00811)

This compound is Pseudooxynicotine.
KEGG compound C20361
Also called: 4-(Methylamino)-1-(pyridin-3-yl)butan-1-one

## Cross-references
- CAS: 2055-23-4
- PubChem: 163312099
